GLP-1 receptors in prostate cancer carcinogenesis (anti-tumorigenic effect) via mTOR-dependent signaling pathway
May Patients Receiving GLP-1 Agonists Be at Lower Risk of Prostate Cancer Aggressiveness and Progression?. Julia Drewa, et al. Cancers (Basel). 2025 May;17(9). PMC12071316, F1

Role of GLP-1 receptors in prostate cancer carcinogenesis (anti-tumorigenic effect) via mTOR-dependent signaling pathway. GLP-1 receptors are expressed in human prostate tissues and cell lines. GLP-1 receptor agonists increase AMPK phosphorylation, leading to a decrement in the levels of p-mTOR 9. This promotes an anti-tumorigenic effect through suppression of cancer cell proliferation and invasion. Abbreviations: GLP-1—glucagon-like peptide 1, R—receptor, GIP—glucose-dependent insulinotropic polypeptide, AMPK—5′AMP-activated protein kinase, mTOR—mechanistic target of rapamycin, PKA—phosphokinase A, cAMP—cyclic adenosine monophosphate

Text mining of the figure suggests these Homo sapiens genes: GLP1R, GCG, ZGLP1, GIP, GNAI2, C1QTNF1, PRKAA1, PRKAA2, PRKAB1, PRKAB2, PRKAG1, PRKAG2, PRKAG3, PRKAR1A, PRKAR1B, PRKAR2A, PRKAR2B, PRKACA, PRKACB, PRKACG, MTOR, SEMA6A
